MNXR133975: aldose 1-epimerase

Reaction: beta-L-arabinopyranose (MNXM1369603) = alpha-L-arabinopyanose (MNXM735720)
Mass and charge balanced.
Compounds:
- beta-L-arabinopyranose (MNXM1369603; chebi:40886), C5H10O5, charge 0, SMILES O[C@@H]1[C@@H](O)[C@@H](O)OC[C@@H]1O
- alpha-L-arabinopyanose (MNXM735720; chebi:46987), C5H10O5, charge 0, SMILES O[C@@H]1[C@@H](O)[C@@H](O)CO[C@H]1O
EC numbers: 5.1.3.3 (aldose 1-epimerase)

The same reaction in each source database:
- Rhea 63332: alpha-L-arabinopyanose = beta-L-arabinopyranose
- SABIO-RK 9762: beta-L-Arabinose = alpha-L-Arabinose
